RHEA:21804: inositol 3-kinase

Enzyme classification: EC 2.7.1.64, inositol 3-kinase
Equation: myo-inositol + ATP = 1D-myo-inositol 3-phosphate + ADP + H(+)
Left side:
- myo-inositol: CHEBI:17268; formula C6H12O6, charge 0; SMILES O[C@H]1[C@H](O)[C@@H](O)[C@H](O)[C@@H](O)[C@H]1O
- ATP [ATP(4−)]: CHEBI:30616; formula C10H12N5O13P3, charge -4; SMILES Nc1ncnc2c1ncn2[C@@H]1O[C@H](COP(=O)([O-])OP(=O)([O-])OP(=O)([O-])[O-])[C@@H](O)[C@H]1O
Right side:
- 1D-myo-inositol 3-phosphate [1D-myo-inositol 3-phosphate(2−)]: CHEBI:58401; formula C6H11O9P, charge -2; SMILES O=P([O-])([O-])O[C@@H]1[C@@H](O)[C@H](O)[C@@H](O)[C@H](O)[C@@H]1O
- ADP [ADP(3−)]: CHEBI:456216; formula C10H12N5O10P2, charge -3; SMILES Nc1ncnc2c1ncn2[C@@H]1O[C@H](COP(=O)([O-])OP(=O)([O-])[O-])[C@@H](O)[C@H]1O
- H(+) [hydron]: CHEBI:15378; formula H, charge 1; SMILES [H+]
Reaction SMILES (left to right): O[C@H]1[C@H](O)[C@@H](O)[C@H](O)[C@@H](O)[C@H]1O.NC1=NC=NC2=C1N=CN2[C@@H]1O[C@H](COP(=O)([O-])OP(=O)([O-])OP(=O)([O-])[O-])[C@@H](O)[C@H]1O>>O=P([O-])([O-])O[C@@H]1[C@@H](O)[C@H](O)[C@@H](O)[C@H](O)[C@@H]1O.NC1=NC=NC2=C1N=CN2[C@@H]1O[C@H](COP(=O)([O-])OP(=O)([O-])[O-])[C@@H](O)[C@H]1O.[H+]
Status: approved, chemically balanced.
Gene Ontology function: GO:0019140 inositol 3-kinase activity
Cross-references: MetaCyc MYO-INOSITOL-1-KINASE-RXN; KEGG R07279

Enzymes curated in Swiss-Prot (3 proteins, 3 organisms):
- Zea mays (Maize): MIK, Inositol 3-kinase (Q5GA22; experimental; PMID:15918884)
- Arabidopsis thaliana (Mouse-ear cress): At5g58730, Inositol 3-kinase (Q93Z01; by similarity)
- Oryza sativa subsp. japonica (Rice): MIK, Inositol 3-kinase (Q84R36; by similarity)

Literature: PMID:16662739, PMID:15918884, PMID:2176081
